# CCDC57
Organism: Homo sapiens
Identifier: Q2TAC2
Protein name: Coiled-coil domain-containing protein 57

Regulation collected from pathway and interaction resources:
Binding partners, no direction known: PRPF31 [HINT, HuRI, IntAct; PMID 25910212, 32296183]

Intercellular roles and location: intracellular